Organism: Oryza sativa

Steps in order:

Step 1. genistein+dimethylallyl-PP->lupiwighteone+diphosphate
Inputs: genistein + DMAPP
Outputs: lupiwighteone + PPi
Takes place in: cytosol
Enzyme or catalyst: polyprenyl synthetase (LOC_OS01G50760.1) (LOC4324245) [plastid stroma], dimethylallyltranstransferase activity (EC 2.5.1.1)
Genistein is converted to lupiwighteone by the enzymatic activity of dimethylallyltranstransferase.
Where:
  DMAPP = prenyl diphosphate
Next: step 3, step 2, step 6

Step 2. genistein+dimethylallyl-PP->isowighteone+diphosphate
Inputs: genistein + DMAPP
Outputs: isowighteone + PPi
Takes place in: cytosol
Enzyme or catalyst: polyprenyl synthetase (LOC_OS01G50760.1) (LOC4324245) [plastid stroma], dimethylallyltranstransferase activity (EC 2.5.1.1)
Genistein is converted to isowighteone by the enzymatic activity of dimethylallytranstransferase.
Next: step 3, step 6

Step 3. genistein+NADPH+O2->2'-hydroxygenistein+NADP++H2O
Inputs: genistein + NADPH + H+ + O2
Outputs: 2'-hydroxygenistein + NADP+ + H2O
Takes place in: cytosol
Genistein is converted to 2'-hydroxygenistein by the enzymatic activity of an unkown gene product.
Next: step 4, step 5

Step 4. 2'-hydroxygenistein+dimethylallyl-PP->luteone+diphosphate
Inputs: 2'-hydroxygenistein + DMAPP
Outputs: luteone + PPi
Takes place in: cytosol
Enzyme or catalyst: polyprenyl synthetase (LOC_OS01G50760.1) (LOC4324245) [plastid stroma], dimethylallyltranstransferase activity (EC 2.5.1.1)
2'-hydroxygenistein is converted to luteone by the enzymatic activity of dimethylallyltranstransferase.

Step 5. 2'-hydroxygenistein+dimethylallyl-PP->phaseoluteone+diphosphate
Inputs: 2'-hydroxygenistein + DMAPP
Outputs: phaseoluteone + PPi
Takes place in: cytosol
Enzyme or catalyst: polyprenyl synthetase (LOC_OS01G50760.1) (LOC4324245) [plastid stroma], dimethylallyltranstransferase activity (EC 2.5.1.1)
2'-hydroxygenistein is converted to phaseoluteone by the enzymatic activity of dimethylallyltranstransferase.

Step 6. genistein+dimethylallyl-PP->wighteone+diphosphate
Inputs: genistein + DMAPP
Outputs: wighteone + PPi
Takes place in: cytosol
Enzyme or catalyst: polyprenyl synthetase (LOC_OS01G50760.1) (LOC4324245) [plastid stroma], dimethylallyltranstransferase activity (EC 2.5.1.1)
Genistein is converted to wighteone by the enzymatic activity of dimethylallyltranstransferase.

Members (1): LOC4324245

These steps make up the pathway: Wighteone and luteone biosynthesis
Plant Reactome R-OSA-1119472; GO: flavonoid phytoalexin biosynthetic process (GO:0009716)

Parent pathway: Secondary metabolism

Wighteone and luteone biosynthesis: Wighteone and luteone are prenylated isoflavones often found in leguminous plants
Developed by Gramene.org